# RAD51C
Type: protein
Organism: Homo sapiens
Identifier: O43502
Protein name: DNA repair protein RAD51 homolog 3

Targets:
1. RAD51C is a component of RAD51B/RAD51C (complex). PMID 11751636
2. RAD51C up-regulates the activity of XRCC3 by relocalization (indirect). PMID 23438602